Regulon: L21_leader regulon
Species: Clostridium sp. OhILAs
Database: RegPrecise 3
Biological process: Ribosome biogenesis
Regulator family: RF00559
Regulog: L21_leader - Clostridiaceae
Regulator type: RNA regulatory element
Size: 3 genes in 1 operons
Method: comparative genomics reconstruction; positions are relative to the first gene's start codon

Regulated operons:
- rplU-ysxB-rpmA. Element: TATCTGTAGGTAGCC... at -81 (score 17.6). Genes: rplU (Clos_1753): LSU ribosomal protein L21p; ysxB (Clos_1752): FIG139598: Potential ribosomal protein; rpmA (Clos_1751): LSU ribosomal protein L27p.
